glycerol uptake facilitator
KEGG ortholog K02440
Symbol: glpF

[Functional classification]
- KEGG Orthology (KO) > Brite Hierarchies > Protein families: signaling and cellular processes > Transporters
- Transporters > Other transporters > Aquaporins and small neutral solute transporters > Aquaglyceroporins or glycerol-uptake facilitators

[Genes in model organisms]
- Escherichia coli K-12 MG1655: glpF
- Bacillus subtilis subsp. subtilis 168: glpF
- Pseudomonas aeruginosa PAO1: glpF

[Cross-references]
- COG: COG0580
- GO: 0015168
- TC: 1.A.8.1 1.A.8.2
